Pathway figure: Core molecular mechanisms of different types of RCD and the potential CAF-derived molecules that regulate RCD
Paper: Crosstalk between cancer-associated fibroblasts and regulated cell death in tumors: insights into apoptosis, autophagy, ferroptosis, and pyroptosis. Cong Chen, et al. Cell Death Discov. 2024;10:189. PMC11035635, F2
Candidate Homo sapiens genes, from OCR of the figure and alias matching: ULK1, ATG13, AMBRA1, ATG101, ATG14, MTOR, DACT3-AS1, H19, HGF, HMGB1, CXCL12, IL18, DHODH, GCH1, GPX4, GSDMD

Caption: A The extrinsic pathway (left) is triggered by the activation of death receptors, such as TNFR1, Fas, and the TRAIL receptors DR4 and DR5. This leads to the formation of DISCs and the activation of caspase 8. The intrinsic pathway (right) is initiated by intracellular signals, such as DNA damage, cellular stress, and loss of survival signals, resulting in mitochondrial outer membrane permeabilization (MOMP) and subsequent release of cytochrome c from mitochondria. This triggers the activation of caspase 9. Activated caspase 8 and caspase 9 cleave downstream caspase 3 and caspase 7, which mediate the execution of apoptosis. B Autophagy initiation is mediated by the ULK complex, which eventually activates the class III PI3K complex. This complex produces PI3P on autophagic membranes to recruit the autophagy conjugation machinery, which is subsequently transformed into the autophagosome. The autophagosome then fuses with lysosomes to form autolysosomes. C The central biochemical and metabolic event in ferroptosis is oxidative damage to cellular membranes resulting from the abnormal accumulation of lethal lipid peroxidation products within cells. This effect is mainly caused by an imbalance between ferroptosis-driving (left) and ferroptosis-defense (right) mechanisms. The classic antioxidant network includes the GPX4-GSH system, the FSP1-CoQ10 system, the DHODH-CoQH2 system, and the GCH1-BH4 system. D Pyroptosis is mediated through two main mechanisms: the canonical (left) and noncanonical pathways (middle). The canonical pyroptosis pathway responds to cell DAMPs and PAMPs, leading to inflammasome formation. Inflammasomes then recruit proteins to activate caspase-1, which subsequently cleaves GSDMD and promotes IL-1β/IL-18 maturation. In the noncanonical pathway, caspases-4/5/11 are activated by cytosolic LPS, triggering pyroptosis by cleaving GSDMD. CAFs have been shown to modulate different types of RCD, including apoptosis, autophagy, ferroptosis, and pyroptosis, mainly through exosomal secretion and paracrine signaling pathways.
